Data on one enzyme class from the literature (BRENDA) (part 3 of 5)

Function (continued):
- physiological function (treatment of Triton-skinned rat caudal arterial smooth muscle strips with the membrane-impermeant phosphatase inhibitor microcystin or treatment of intact tissue with the membrane-permeant phosphatase inhibitor calyculin A induces slow, sustained contractions that correlate with phosphorylation of MYPT1 at 7 to more than 10 sites); Rattus norvegicus [Sutherland 2016]
- physiological function as motor axons exit from the spinal cord and extend through extracellular matrix produced by adjacent notochord cells,these cells shift several cell diameters caudally. Individual motoneuron cell bodies stay aligned with their extending axons. This alignment requires myosin phosphatase activity within motoneurons, and mutations in the myosin phosphatase subunit Mypt1 increase myosin phosphorylation causing a displacement between motoneuron cell bodies and their axons; Danio rerio [Bremer 2016]
- physiological function interaction of myosin phosphatase target subunit (MYPT1) and myosin phosphatase-RhoA interacting protein (MRIP) causes colocalization of myosin phosphatase and RhoA to actomyosin. The residues 724-837 of MRIP are sufficient for the MYPT1/MRIP interaction. MRIP binds to MYPT1 as either a monomer or a dimer. The leucine repeat region of MYPT1, LR (residues 991-1030) is sufficient to account for the MYPT1/MRIP interaction. Point mutations that replace glutamic acids 998-1000 within LR reduce the binding affinity toward MRIP; Homo sapiens [Lee 2015]
- physiological function silencing of, the regulatory subunit of myosin phosphatase MYPT1 has a negative impact on the migration of keratinocytes during wound closure and it influences the cell-cell adhesion properties by decreasing the impedance of HaCaT cells. Myosin phosphatase contributes to the mediation of wound healing by regulating the Akt signaling pathway; Homo sapiens, Mus musculus [Horvath 2018]
- physiological function the heart-specific small subunit, hHS-M21, is a heart-specific effector of Rho-associated kinase and plays a regulatory role in the MYPT1 phosphorylation at Thr-696 by Rho-associated kinase, molecular mechanism, overview; Homo sapiens [Shichi 2010]

Expression:
- the expression of isovariants PPP1R12A, PPP1R12BLZ+, PPP1R16A and PPP1R16B mRNA is reduced in late pregnancy (not-in-labor) relative to non-pregnancy. PPP1R12ALZ+ and PPP1R12ALZ- mRNA levels are similar in the non-pregnant and pregnant not-in-labor groups. There is a further reduction in the uterine expression of PPP1R12ALZ+, PPP1R12CLZ+ and PPP1R12ALZ- mRNA with labor relative to the pregnant not-in-labor group. PPP1R12A, PPP1R12BLZ+, PPP1R16A and PPP1R16B mRNA levels are invariant between the not in labor and in-labor groups; Homo sapiens [Lartey 2016]
- down-regulated (stability of subunits PP1cbeta and MYPT1 is interdependent, knocking down one of the subunits decreases the expression level of the other); Homo sapiens [Scotto-Lavino 2010]

Localisation:
- close to the Z-line, the A-Band and mitochondrion; Mammalia [Okamoto 2006]
- localization of PP-1 and PP-2A and their subunits in platelets; Homo sapiens [Muranyi 1998]
- subcellular localization of the large subunit MYPT in embryo fibroblasts; Gallus gallus [Hartshorne 1998]
- subcellular localization of the subunit MYPT1 in growing and confluent endothelial cells; Sus scrofa [Hirano 1999]
- cell membrane (subunit MYPT1, in confluent endothelial cells, at the cell membrane and cell-cell contacts); Sus scrofa [Hirano 1999]
- cytoplasm (depending on fixation method for immunohistochemistry, localization of myosin phosphatase target subunit found in nucleus, nucleolus, or cytoplasm); Rattus norvegicus [Lontay 2004]
- cytoskeleton (platelet, only PP-1, not PP-2A); Homo sapiens [Muranyi 1998]
- cytosol (133 kDa myosin-binding subunit); Rattus norvegicus [Ito 1997]
- cytosol (dominant activity is PP-2A); Bos taurus [Chisholm 1988]
- membrane (enzyme may interact with membranes, phosphorylation by protein kinase A may modify interaction, distribution of the 130/133 kDa myosin-binding subunit at the membrane); Gallus gallus [Ito 1997]
- myofibril; Gallus gallus [Alessi 1992]
- myofibril (PP-1M activity is associated with the myofibrillar fraction); Bos taurus, Oryctolagus cuniculus [Chisholm 1988]
- myofibril (myofibrillar form of smooth muscle myosin light chain phosphatase forms a multienzyme complex with myosin light chain kinase); Meleagris gallopavo [Sobieszek 1997]
- nucleolus (depending on fixation method for immunohistochemistry, localization of myosin phosphatase target subunit found in nucleus, nucleolus, or cytoplasm); Rattus norvegicus [Lontay 2004]
- nucleus; Homo sapiens [Wu 2005]
- nucleus (depending on fixation method for immunohistochemistry, localization of myosin phosphatase target subunit found in nucleus, nucleolus, or cytoplasm); Rattus norvegicus [Lontay 2004]
- nucleus (full-length enzyme and deletion mutants that contain the N-terminal nuclear localization signal); Gallus gallus [Wu 2005]
- plasma membrane (133 kDa myosin-binding subunit); Rattus norvegicus [Ito 1997]
- stress fibers (large subunit MYPT, embryo fibroblasts); Gallus gallus [Hartshorne 1998]
- stress fibers (subunit MYPT1, in growing endothelial cells); Sus scrofa [Hirano 1999]

Source tissue:
- expression profiles of the heart-specific small subunit hHS-M21 and of the large myosin-binding subunit of MLCP; Homo sapiens [Arimura 2001]
- aorta; Rattus norvegicus, Sus scrofa [Wang 2009, Khromov 2009]
- aorta (and large capacitance vessels, predominantly expression of 3-exon-out/leucine-zipper positive MYPT 1 isoform); Rattus norvegicus [Payne 2004]
- aorta (embryonic and adult, smooth muscle, throughout development, exclusive expression of the splice-in myosin-targeting subunit isoform); Gallus gallus [Richards 2002]
- aorta (expression of leucine-zipper positive isoform of MYPT 1 predominantes in healthy animal); Rattus norvegicus [Karim 2004]
- aorta (fetal, same MLCP activities in normal and pulmonary hypertensive fetal sheep); Ovis aries [Belik 1998]
- aorta (fragments of the 110 kDa subunit); Rattus norvegicus [Gailly 1996]
- aorta thoracica (endothelial cells, subunit MYPT1); Sus scrofa [Hirano 1999]
- aortic smooth muscle; Homo sapiens, Oryctolagus cuniculus, Sus scrofa [Lee 2007, Azam 2007, Eto 2007]
- aortic smooth muscle (thorax); Rattus norvegicus [Jeon 2007]
- artery; Oryctolagus cuniculus, Rattus norvegicus [Ratz 2009, Sutherland 2016]
- artery (coronary artery smooth muscle); Sus scrofa [Wardle 2006]
- artery (first-order mesenteric resistance artery, high expression of enzyme with predominance of 3-exon-excluded, leucine-zipper negative MYPT 1 isoform); Rattus norvegicus [Payne 2004]
- artery (iliac artery, expression of leucine-zipper positive isoform of MYPT 1 predominates in healthy animal); Rattus norvegicus [Karim 2004]
- artery (intrapulmonary arterial tissue, enzyme protein increases with age and is highest in adult rat. In contrast, enzyme specific activity is significantly higher in fetal compared with adult tissue); Rattus norvegicus [Belik 2006]
- artery (monolayers of pulmonary artery endothelial cells); Bos taurus [Goeckeler 2005]
- artery (of tail); Mus musculus [Lubomirov 2006]
- artery (pulmonary artery, predominantly expression of 3-exon-out/leucine-zipper positive MYPT 1 isoform); Rattus norvegicus [Payne 2004]
- bladder; Mus musculus [Chen 2015]
- bladder (SMPP-1M); Sus scrofa [Gailly 1996]
- brain; Rattus norvegicus [Lontay 2004]
- brain (expression of MYPT1 and MYPT2, the 2 isoforms of the large subunit); Homo sapiens [Hartshorne 1998]
- cardiac muscle; Mammalia [Okamoto 2006]
- cardiac muscle (isoenzyme PP-1M accounts for 90% of the myosin phosphatase activity, isoenzyme PP-1G is essentially absent); Bos taurus [Chisholm 1988]
- cardiac muscle (the small regulatory subunit hHS-M21 is expressed only in cardiac muscle, not in smooth muscle); Homo sapiens [Arimura 2001]
- carotid artery (smooth muscle); Sus scrofa [Etter 2001]
- endothelial cell (from aorta thoracica, subunit MYPT1); Sus scrofa [Hirano 1999]
- endothelial cell (from umbilical vein, myosin-bound PP-1M); Homo sapiens [Essler 1998]
- endothelium; Homo sapiens [Kim 2012]
- endothelium (monlayers of pulmonary artery endothelial cells); Bos taurus [Goeckeler 2005]
- epithelial cell (imaginal disc epithelium of Drosophila); Drosophila melanogaster [Mitonaka 2007]
- fetus (normal and pulmonary hypertensive fetal sheep, pulmonary artery, aorta and vena cava); Ovis aries [Belik 1998]
- fibroblast (embryonic, large myosin phosphatase target subunit MYPT); Gallus gallus [Hartshorne 1998]
- gizzard; Gallus gallus, Meleagris gallopavo [Sato 2001, Zhang 1997, Ito 1997, Langsetmo 2001, Hirano 1997, Hartshorne 1998, Webb 2009]
- gizzard smooth muscle; Meleagris gallopavo, Gallus gallus [Pato 1983, Pato 1988, Shimizu 1994, Alessi 1992, Schmidt 1995, Ikebe 1999]
- gizzard smooth muscle (embryonic and adult, early during development, expression of the splice-in myosin-targeting subunit isoform, then shift from the splice-in to the splice-out isoform, exclusive expression of the splice-out isoform in adult chicken); Gallus gallus [Richards 2002]
- gizzard smooth muscle (myofibrillar form of MLCPase); Meleagris gallopavo [Sobieszek 1997]
- heart; Homo sapiens [Shichi 2010]
- heart (coronary artery smooth muscle); Sus scrofa [Wardle 2006]
- heart (expression of MYPT1 and MYPT2, the 2 isoforms of the large subunit); Homo sapiens [Hartshorne 1998]
- heart (portal vein, expression of MYPT 1 subunit increases 2fold between postnatal days 6 and 12 with similar increase in enzyme activity. MYPT 1 switches from leucine-zipper positive to leucine-zipper negative isoforms, concordant with a switch from sensitive to resisitant to cGMP-mediated vascular relaxation); Rattus norvegicus [Payne 2006]
- HeLa cell; Homo sapiens, Mus musculus [Xia 2005, Khromov 2009, Matsumura 2011, Iwasaki 2013]
- keratinocyte; Homo sapiens, Mus musculus [Horvath 2018]
- kidney (72.5 kDa N-terminal fragment of the 110 kDa subunit); Rattus norvegicus [Gailly 1996]
- kidney (epithelial cells II); Canis lupus familiaris [Watanabe 2007]
- lung (lung pulmonary artery, enzyme specific activity is related to Rho-kinase activation during lung morphogenesis); Rattus norvegicus [Belik 2006]
- muscle (coronary artery smooth muscle); Sus scrofa [Wardle 2006]
- muscle fibre (fast and slow muscle fibres); Homo sapiens [Houston 1987]
- myofibroblast; Homo sapiens [Parizi 2000]
- myofibroblast (granuloma pouch model of granulation tissue, organ culture); Rattus norvegicus [Tomasek 2006]
- neuron (primary culture of neuronal cells); Rattus norvegicus [Lontay 2004]
- oocyte; Drosophila melanogaster [Sun 2011]
- ovarian follicle; Drosophila melanogaster [Sun 2011]
- platelet (from venous blood, myosin phosphatase in platelets is composed of the catalytic subunit of PP-1 plus a subunit similar to the 130 kDa regulatory myosin-binding subunit of the smooth muscle phosphatase, major phosphatase is PP-1, also PP-2A); Homo sapiens [Muranyi 1998]
- portal vein (phasic smooth muscle); Oryctolagus cuniculus [Kitazawa 2003]
- pulmonary artery (fetal, MLCP activity in pulmonary hypertensive fetal sheep is significantly lower than in normal fetal sheep); Ovis aries [Belik 1998]
- pulmonary artery endothelial cell; Homo sapiens [Kim 2012]
- REF-52 cell (rat embryonic fibroblast cells, mitotic, 133 kDa myosin-binding subunit); Rattus norvegicus [Ito 1997]
- skeletal muscle; Oryctolagus cuniculus [Chisholm 1988]
- smooth muscle; Mammalia, Homo sapiens, Oryctolagus cuniculus, Rattus norvegicus, Mus musculus [Matsumura 2007, Okamoto 2006, Ogut 2008, Borman 2009, Webb 2009, Khromov 2009, Cole 2011, Sutherland 2016, Chen 2015, Lartey 2016]
- smooth muscle (from femoral arteries); Oryctolagus cuniculus [Niiro 2003]
- smooth muscle (phasic portal vein and vas deferens smooth muscles); Oryctolagus cuniculus [Kitazawa 2003]
- smooth muscle cell; Rattus norvegicus [Lee 2012]
- tail (artery of); Mus musculus [Lubomirov 2006]
- THP-1 cell; Homo sapiens [Kiss 2008]
- thymocyte (T cell); Mus musculus [Parra 2007]
- umbilical vein endothelium (myosin-bound PP-1M); Homo sapiens [Essler 1998]
- uterus (artery); Rattus norvegicus [Lu 2008]
- vas deferens (phasic smooth muscle); Oryctolagus cuniculus [Kitazawa 2003]
- vascular smooth muscle cell; Rattus norvegicus, Oryctolagus cuniculus, Mus musculus [Wang 2009, Ratz 2009, Qiao 2014]
- vein (mesenteric vein, high expression of enzyme with predominance of 3-exon-excluded, leucine-zipper negative MYPT 1 isoform); Rattus norvegicus [Payne 2004]
- vena cava (fetal, same MLCP activities in normal and pulmonary hypertensive fetal sheep); Ovis aries [Belik 1998]

Post-translational modification:
- phosphoprotein; Rattus norvegicus [Ito 1997]
- phosphoprotein (130/133 kDa myosin-binding subunits M130/M133 and 20 kDa regulatory subunit M20 are phosphorylated by protein kinase A to 3 and 1 mol phosphate/mol of subunit, phosphorylation of holoenzyme decreases phospholipid binding, M130/133: C-terminal phosphorylation site involved in regulation of phospholipid binding, no phosphorylation of the catalytic subunit PP-1cdelta, protein kinase C also phosphorylates M130/M133 and M20, but no effect on binding of phospholipids); Gallus gallus [Ito 1997]
- phosphoprotein (Ca2+-desensitizing hypoxic relaxation requires dephosphorylation of myosin phosphatase regulatory subunit); Sus scrofa [Wardle 2006]
- phosphoprotein (MYPT1 is cleaved by caspase-3 at Asp-884 in apoptotic cells, and the cleaved MYPT1 is strongly phosphorylated at Thr-696 and Thr-853, phosphorylation of which is known to inhibit myosin II binding); Homo sapiens, Mus musculus [Iwasaki 2013]
- phosphoprotein (Par-1 (cell polarity protein) activates Myo-II by phosphorylating and inhibiting the myosin phosphatase complex); Drosophila melanogaster [Majumder 2012]
- phosphoprotein (Thr-654 and Thr-695 are the major phosphorylation sites of the large subunit MYPT isoforms M130 and M133); Gallus gallus [Hartshorne 1998]
- phosphoprotein (inhibition of enzyme activity by phosphorylation of its myosin-targeting subunit, only in adult gizzard, not in adult aortic smooth muscle, phosphorylation is not required for Ca2+ sensitization of force); Gallus gallus [Richards 2002]
- phosphoprotein (large subunit MYPT1: phosphorylation site Thr-695, potential site for phosphorylation by protein kinase A is Thr-853); Homo sapiens [Hartshorne 1998]
- phosphoprotein (myosin-binding subunit of MLCP is phosphorylated at Thr-641 and Thr-799 by Rho kinase to 2 mol phosphate/mol of MBS); Rattus norvegicus [Niiro 2003]
- phosphoprotein (phosphorylation at Thr-695 of the MLCP regulatory subunit MYPT1 inhibits MLCP activity, Thr-695 phosphorylation is independent of stimulation of G-proteins, Rho-kinase or protein kinase C, MYPT1 can also be phosphorylated at Thr-850, which is a non-inhibitory Rho-kinase site, Thr-850 phosphorylation is activated by G-proteins); Oryctolagus cuniculus [Kitazawa 2003]
- phosphoprotein (phosphorylation of MYPT1 by Rho-associated coiled-coil kinase ROCK occurs at residues Thr697 and Thr855. cAMP-dependent protein kinase phosphorylates these two sites and the neighboring Ser696 and Ser854. Prior phosphorylation at Thr697 and Thr855 by ROCK precludes phosphorylation at Ser696 and Ser854 by cAMP-dependent protein kinase. Phosphorylation at Thr697 and Thr855 by ROCK exposes two other sites of phosphorylation by cAMP-dependent protein kinase); Gallus gallus [Sutherland 2016]
- phosphoprotein (phosphorylation of MYPT1 is a major mechanism of MLCP regulation. Two major ROK phosphorylation sites, Thr697 and Thr855, on MYPT1 elicit MLCP inhibition. Phosphorylation of both sites inhibits MLCP activity. MYPT1-T855 phosphorylation may also interfere with the binding of MYPT1 to myosin); Rattus norvegicus [Cole 2011]
- phosphoprotein (phosphorylation of MYPT1 residue T694 is a primary mechanism contributing to inhibition of myosin light chain phosphatase activity and enhancement of myosin regulatory light chain phosphorylation in vivo); Mus musculus [Chen 2015]
- phosphoprotein (phosphorylation of the myosin-binding subunit of MLCP at the inhibitory site Thr-641 inhibits MLCP activity, but may not play a significant role in a mechanism for MLCP regulation, Rho kinase phosphorylates Thr-799, but not Thr-641); Oryctolagus cuniculus [Niiro 2003]
- phosphoprotein (regulatory subunit of enzmye is phopshorylated at T696, contraction of intact mouse arteries induced with noradrenaline is associated with a 2fold increase in phosphorylation, which is reversed in arteries relaxed with urocortin); Mus musculus [Lubomirov 2006]
- phosphoprotein (selective thiophosphorylation of MYPT1 at Thr696 with ROCK inhibits the MLCP activity 30%, whereas the Thr853 thio-phosphorylation does not alter the phosphatase activity. Both Thr696 and Thr853 sites undergo autodephosphorylation); Homo sapiens [Khasnis 2014]
- phosphoprotein (treatment of Triton-skinned rat caudal arterial smooth muscle strips with the membrane-impermeant phosphatase inhibitor microcystin or treatment of intact tissue with the membrane-permeant phosphatase inhibitor calyculin A induces slow, sustained contractions that correlate with phosphorylation of MYPT1 at 7 to more than 10 sites); Rattus norvegicus [Sutherland 2016]
- phosphoprotein myosin light chain phosphatase is regulated by phosphorylation of the catalytic subunit; Homo sapiens [Shichi 2010]
- proteolytic modification (in apoptotic cells, the myosin-binding domain of myosin phosphatase targeting subunit 1 (MYPT1) is cleaved by caspase-3 at Asp-884); Homo sapiens, Mus musculus [Iwasaki 2013]

Enzyme: EC 3.1.3.53: [myosin-light-chain] phosphatase.

References:
[Sobieszek 1997] Sobieszek, A.; Borkowski, J.; Babiychuk, V.S. Purification and characterization of a smooth muscle myosin light chain kinase-phosphatase complex (1997), J. Biol. Chem., 272, 7034-7041.
[Pato 1983] Pato, M.D.; Adelstein, R.S. Purification and characterization of a multisubunit phosphatase from turkey gizzard smooth muscle. The effect of calmodulin binding to myosin light chain kinase on dephosphorylation (1983), J. Biol. Chem., 258, 7047-7054.
[Houston 1987] Houston, M.E.; Lingley, M.D.; Stuart, D.S.; Grange, R.W. Myosin light chain phosphorylation in intact human muscle (1987), FEBS Lett., 219, 469-471.
[Pato 1988] Pato, M.D.; Kerc, E. Purification of smooth muscle myosin phosphatase from turkey gizzard (1988), Methods Enzymol., 159, 446-453.
[Shimizu 1994] Shimizu, H.; Ito, M.; Miyahara, M.; Ichikawa, K.; Okubo, S.; Konishi, T.; Naka, M.; Tanaka, T.; Hirano, K.; Hartshorne, D.J.; Nakano, T. Characterization of the myosin-binding subunit of smooth muscle myosin phosphatase (1994), J. Biol. Chem., 269, 30407-30411.
[Chisholm 1988] Chisholm, A.A.K.; Cohen, P. The myosin-bound form of protein phosphatase 1 (PP-1M) is the enzyme that dephosphorylates native myosin in skeletal and cardiac muscles (1988), Biochim. Biophys. Acta, 971, 163-169.
[Alessi 1992] Alessi, D.; MacDougall, L.K.; Sola, M.M.; Ikebe, M.; Cohen, P. The control of protein phosphatase-1 by targetting subunits. The major myosin phosphatase in avian smooth muscle is a novel form of protein phosphatase-1 (1992), Eur. J. Biochem., 210, 1023-1035.
[Sato 2001] Sato, O.; Ogawa, Y. Myosin assembly critical for the enzyme activity of smooth muscle myosin phosphatase: Effects of MgATP, ionic strength, and Mg2+ (2001), J. Biochem., 129, 881-889.
[Hirano 1999] Hirano, M.; Niiro, N.; Hirano, K.; Nishimura, J.; Hartshorne, D.J.; Kanaide, H. Expression, subcellular localization, and cloning of the 130-kDa regulatory subunit of myosin phosphatase in porcine aortic endothelial cells (1999), Biochem. Biophys. Res. Commun., 254, 490-496.
[Zhang 1997] Zhang, Y.; Mabuchi, K.; Tao, T. Expression in insect cells and characterization of the 110 kDa anchoring subunit of myosin light chain phosphatase (1997), Biochim. Biophys. Acta, 1343, 51-58.
[Schmidt 1995] Schmidt, U.S.; Troschka, M.; Pfitzer, G. The variable coupling between force and myosin light chain phosphorylation in Triton-skinned chicken gizzard fibre bundles: Role of myosin light chain phosphatase (1995), Pflugers Arch., 429, 708-715.
[Kitazawa 2003] Kitazawa, T.; Eto, M.; Woodsome, T.P.; Khalequzzaman, M. Phosphorylation of the myosin phosphatase targeting subunit and CPI-17 during Ca2+ sensitization in rabbit smooth muscle (2003), J. Physiol., 546, 879-889.
[Ito 1997] Ito, M.; Feng, J.; Tsujino, S.; Inagaki, N.; Inagaki, M.; Tanaka, J.; Ichikawa, K.; Hartshorne, D.J.; Nakano, T. Interaction of smooth muscle myosin phosphatase with phospholipids (1997), Biochemistry, 36, 7607-7614.
[Gailly 1996] Gailly, P.; Wu, X.; Haystead, T.A.J.; Somlyo, A.P.; Cohen, P.T.W.; Cohen, P.; Somlyo, A.V. Regions of the 110-kDa regulatory subunit M110 required for regulation of myosin-light-chain-phosphatase activity in smooth muscle (1996), Eur. J. Biochem., 239, 326-332.
[Belik 1998] Belik, J.; Majumdar, R.; Fabris, V.E.; Kerc, E.; Pato, M.D. Myosin light chain phosphatase and kinase abnormalities in fetal sheep pulmonary hypertension (1998), Pediatr. Res., 43, 57-61.
[Richards 2002] Richards, C.T.; Ogut, O.; Brozovich, F.V. Agonist-induced force enhancement. The role of isoforms and phosphorylation of the myosin-targeting subunit of myosin light chain phosphatase (2002), J. Biol. Chem., 277, 4422-4427.
[Langsetmo 2001] Langsetmo, K.; Stafford, W.F., 3rd; Mabuchi, K.; Tao, T. Recombinant small subunit of smooth muscle myosin light chain phosphatase. Molecular properties and interactions with the targeting subunit (2001), J. Biol. Chem., 276, 34318-34322.
[Etter 2001] Etter, E.F.; Eto, M.; Wardle, R.L.; Brautigan, D.L.; Murphy, R.A. Activation of myosin light chain phosphatase in intact arterial smooth muscle during nitric oxide-induced relaxation (2001), J. Biol. Chem., 276, 34681-34685.
[Ikebe 1999] Ikebe, R.; Reardon, S.; Mitsui, T.; Ikebe, M. Role of the N-terminal region of the regulatory light chain in the dephosphorylation of myosin by myosin light chain phosphatase (1999), J. Biol. Chem., 274, 30122-30126.
[Muranyi 1998] Muranyi, A.; Erdodi, F.; Ito, M.; Gergely, P.; Hartshorne, D.J. Identification and localization of myosin phosphatase in human platelets (1998), Biochem. J., 330, 225-231.
[Niiro 2003] Niiro, N.; Koga, Y.; Ikebe, M. Agonist-induced changes in the phosphorylation of the myosin-binding subunit of myosin light chain phosphatase and CPI17, two regulatory factors of myosin light chain phosphatase, in smooth muscle (2003), Biochem. J., 369, 117-128.
[Essler 1998] Essler, M.; Amano, M.; Kruse, H.J.; Kaibuchi, K.; Weber, P.C.; Aepfelbacher, M. Thrombin inactivates myosin light chain phosphatase via Rho and its target Rho kinase in human endothelial cells (1998), J. Biol. Chem., 273, 21867-21874.
[Hirano 1997] Hirano, K.; Phan, B.C.; Hartshorne, D.J. Interactions of the subunits of smooth muscle myosin phosphatase (1997), J. Biol. Chem., 272, 3683-3688.
[Arimura 2001] Arimura, T.; Suematsu, N.; Zhou, Y.B.; Nishimura, J.; Satoh, S.; Takeshita, A.; Kanaide, H.; Kimura, A. Identification, characterization, and functional analysis of heart-specific myosin light chain phosphatase small subunit (2001), J. Biol. Chem., 276, 6073-6082.
[Parizi 2000] Parizi, M.; Howard, E.W.; Tomasek, J.J. Regulation of LPA-promoted myofibroblast contraction: Role of Rho, myosin light chain kinase, and myosin light chain phosphatase (2000), Exp. Cell Res., 254, 210-220.
[Hartshorne 1998] Hartshorne, D.J. Myosin phosphatase: Subunits and interactions (1998), Acta Physiol. Scand., 164, 483-493.
[Payne 2004] Payne, M.C.; Zhang, H.Y.; Shirasawa, Y.; Koga, Y.; Ikebe, M.; Benoit, J.N.; Fisher, S.A. Dynamic changes in expression of myosin phosphatase in a model of portal hypertension (2004), Am. J. Physiol., 286, H1801-H1810.
[Belik 2006] Belik, J.; Kerc, E.; Pato, M.D. Rat pulmonary arterial smooth muscle myosin light chain kinase and phosphatase activities decrease with age (2006), Am. J. Physiol., 290, L509-516.
[Karim 2004] Karim, S.M.; Rhee, A.Y.; Given, A.M.; Faulx, M.D.; Hoit, B.D.; Brozovich, F.V. Vascular reactivity in heart failure: role of myosin light chain phosphatase (2004), Circ. Res., 95, 612-618.
[Lubomirov 2006] Lubomirov, L.T.; Reimann, K.; Metzler, D.; Hasse, V.; Stehle, R.; Ito, M.; Hartshorne, D.J.; Gagov, H.; Pfitzer, G.; Schubert, R. Urocortin-induced decrease in Ca2+ sensitivity of contraction in mouse tail arteries is attributable to cAMP-dependent dephosphorylation of MYPT1 and activation of myosin light chain phosphatase (2006), Circ. Res., 98, 1159-1167.
[Xia 2005] Xia, D.; Stull, J.T.; Kamm, K.E. Myosin phosphatase targeting subunit 1 affects cell migration by regulating myosin phosphorylation and actin assembly (2005), Exp. Cell Res., 304, 506-517.
[Goeckeler 2005] Goeckeler, Z.M.; Wysolmerski, R.B. Myosin phosphatase and cofilin mediate cAMP/cAMP-dependent protein kinase-induced decline in endothelial cell isometric tension and myosin II regulatory light chain phosphorylation (2005), J. Biol. Chem., 280, 33083-33095.
[Lontay 2004] Lontay, B.; Serfozo, Z.; Gergely, P.; Ito, M.; Hartshorne, D.J.; Erdodi, F. Localization of myosin phosphatase target subunit 1 in rat brain and in primary cultures of neuronal cells (2004), J. Comp. Neurol., 478, 72-87.
[Payne 2006] Payne, M.C.; Zhang, H.Y.; Prosdocimo, T.; Joyce, K.M.; Koga, Y.; Ikebe, M.; Fisher, S.A. Myosin phosphatase isoform switching in vascular smooth muscle development (2006), J. Mol. Cell. Cardiol., 40, 274-282.
[Wu 2005] Wu, Y.; Muranyi, A.; Erdodi, F.; Hartshorne, D.J. Localization of myosin phosphatase target subunit and its mutants (2005), J. Muscle Res. Cell Motil., 26, 123-134.
[Wardle 2006] Wardle, R.L.; Gu, M.; Ishida, Y.; Paul, R.J. Ca2+-desensitizing hypoxic vasorelaxation: pivotal role for the myosin binding subunit of myosin phosphatase (MYPT1) in porcine coronary artery (2006), J. Physiol., 572, 259-267.
[Lu 2008] Lu, Y.; Zhang, H.; Gokina, N.I.; Mandala, M.; Sato, O.; Ikebe, M.; Osol, G.; Fisher, S.A. Uterine artery myosin phosphatase isoform switching and increased sensitivity to SNP in a rat L-NAME model of hypertension of pregnancy (2008), Am. J. Physiol. Cell Physiol., 294, C564-C571.
[Matsumura 2007] Matsumura, F.; Hartshorne, D.J. Myosin phosphatase target subunit: Many roles in cell function (2007), Biochem. Biophys. Res. Commun., 369, 149-56.
[Okamoto 2006] Okamoto, R.; Kato, T.; Mizoguchi, A.; Takahashi, N.; Nakakuki, T.; Mizutani, H.; Isaka, N.; Imanaka-Yoshida, K.; Kaibuchi, K.; Lu, Z.; Mabuchi, K.; Tao, T.; Hartshorne, D.J.; Nakano, T.; Ito, M. Characterization and function of MYPT2, a target subunit of myosin phosphatase in heart (2006), Cell. Signal., 18, 1408-1416.
[Jeon 2007] Jeon, S.B.; Kim, G.; Kim, J.I.; Seok, Y.M.; Kim, S.H.; Suk, K.; Shin, H.M.; Lee, Y.H.; Kim, I.K. Flavone inhibits vascular contraction by decreasing phosphorylation of the myosin phosphatase target subunit (2007), Clin. Exp. Pharmacol. Physiol., 34, 1116-1120.
[Mitonaka 2007] Mitonaka, T.; Muramatsu, Y.; Sugiyama, S.; Mizuno, T.; Nishida, Y. Essential roles of myosin phosphatase in the maintenance of epithelial cell integrity of Drosophila imaginal disc cells (2007), Dev. Biol., 309, 78-86.
[Parra 2007] Parra, M.; Mahmoudi, T.; Verdin, E. Myosin phosphatase dephosphorylates HDAC7, controls its nucleocytoplasmic shuttling, and inhibits apoptosis in thymocytes (2007), Genes Dev., 21, 638-643.
[Lee 2007] Lee, E.; Hayes, D.B.; Langsetmo, K.; Sundberg, E.J.; Tao, T.C. Interactions between the leucine-zipper motif of cGMP-dependent protein kinase and the C-terminal region of the targeting subunit of myosin light chain phosphatase (2007), J. Mol. Biol., 373, 1198-1212.
[Azam 2007] Azam, M.A.; Yoshioka, K.; Ohkura, S.; Takuwa, N.; Sugimoto, N.; Sato, K.; Takuwa, Y. Ca2+-independent, inhibitory effects of cyclic adenosine 5-monophosphate on Ca2+ regulation of phosphoinositide 3-kinase C2alpha, Rho, and myosin phosphatase in vascular smooth muscle (2007), J. Pharmacol. Exp. Ther., 320, 907-916.
[Watanabe 2007] Watanabe, T.; Hosoya, H.; Yonemura, S. Regulation of myosin II dynamics by phosphorylation and dephosphorylation of its light chain in epithelial cells (2007), Mol. Biol. Cell, 18, 605-616.
[Eto 2007] Eto, M.; Kitazawa, T.; Matsuzawa, F.; Aikawa, S.; Kirkbride, J.A.; Isozumi, N.; Nishimura, Y.; Brautigan, D.L.; Ohki, S. Phosphorylation-induced conformational switching of CPI-17 produces a potent myosin phosphatase inhibitor (2007), Structure, 15, 1591-1602.
[Tomasek 2006] Tomasek, J.J.; Vaughan, M.B.; Kropp, B.P.; Gabbiani, G.; Martin, M.D.; Haaksma, C.J.; Hinz, B. Contraction of myofibroblasts in granulation tissue is dependent on Rho/Rho kinase/myosin light chain phosphatase activity (2006), Wound Repair Regen., 14, 313-320.
[Wang 2009] Wang, Y.; Zheng, X.R.; Riddick, N.; Bryden, M.; Baur, W.; Zhang, X.; Surks, H.K. ROCK isoform regulation of myosin phosphatase and contractility in vascular smooth muscle cells (2009), Circ. Res., 104, 531-540.
[Ogut 2008] Ogut, O.; Brozovich, F.V. The potential role of MLC phosphatase and MAPK signalling in the pathogenesis of vascular dysfunction in heart failure (2008), J. Cell. Mol. Med., 12, 2158-2164.
[Ratz 2009] Ratz, P.H.; Miner, A.S. Role of protein kinase Czeta and calcium entry in KCl-induced vascular smooth muscle calcium sensitization and feedback control of cellular calcium levels (2009), J. Pharmacol. Exp. Ther., 328, 399-408.
[Borman 2009] Borman, M.A.; Freed, T.A.; Haystead, T.A.; Macdonald, J.A. The role of the calponin homology domain of smoothelin-like 1 (SMTNL1) in myosin phosphatase inhibition and smooth muscle contraction (2009), Mol. Cell. Biochem., 327, 93-100.
[Webb 2009] Webb, J.D.; Muranyi, A.; Pugh, C.W.; Ratcliffe, P.J.; Coleman, M.L. MYPT1, the targeting subunit of smooth-muscle myosin phosphatase, is a substrate for the asparaginyl hydroxylase factor inhibiting hypoxia-inducible factor (FIH) (2009), Biochem. J., 420, 327-333.
[Kiss 2008] Kiss, A.; Lontay, B.; Becsi, B.; Markasz, L.; Olah, E.; Gergely, P.; Erdodi, F. Myosin phosphatase interacts with and dephosphorylates the retinoblastoma protein in THP-1 leukemic cells: its inhibition is involved in the attenuation of daunorubicin-induced cell death by calyculin-A (2008), Cell. Signal., 20, 2059-2070.
[Khromov 2009] Khromov, A.; Choudhury, N.; Stevenson, A.S.; Somlyo, A.V.; Eto, M. Phosphorylation-dependent autoinhibition of myosin light chain phosphatase accounts for Ca2+ sensitization force of smooth muscle contraction (2009), J. Biol. Chem., 284, 21569-21579.
[Cole 2011] Cole, W.C.; Welsh, D.G. Role of myosin light chain kinase and myosin light chain phosphatase in the resistance arterial myogenic response to intravascular pressure (2011), Arch. Biochem. Biophys., 510, 160-173.
[Matsumura 2011] Matsumura, F.; Yamakita, Y.; Yamashiro, S. Myosin light chain kinases and phosphatase in mitosis and cytokinesis (2011), Arch. Biochem. Biophys., 510, 76-82.
[Sun 2011] Sun, Y.; Yan, Y.; Denef, N.; Schuepbach, T. Regulation of somatic myosin activity by protein phosphatase 1beta controls Drosophila oocyte polarization (2011), Development, 138, 1991-2001.
[Shichi 2010] Shichi, D.; Arimura, T.; Ishikawa, T.; Kimura, A. Heart-specific small subunit of myosin light chain phosphatase activates rho-associated kinase and regulates phosphorylation of myosin phosphatase target subunit 1 (2010), J. Biol. Chem., 285, 33680-33690.
[Scotto-Lavino 2010] Scotto-Lavino, E.; Garcia-Diaz, M.; Du, G.; Frohman, M.A. Basis for the isoform-specific interaction of myosin phosphatase subunits protein phosphatase 1c beta and myosin phosphatase targeting subunit 1 (2010), J. Biol. Chem., 285, 6419-6424.
[Kim 2012] Kim, K.M.; Csortos, C.; Czikora, I.; Fulton, D.; Umapathy, N.S.; Olah, G.; Verin, A.D. Molecular characterization of myosin phosphatase in endothelium (2012), J. Cell. Physiol., 227, 1701-1708.
[Lee 2012] Lee, J.H.; Palaia, T.; Ragolia, L. Impaired insulin-stimulated myosin phosphatase Rho-interacting protein signaling in diabetic Goto-Kakizaki vascular smooth muscle cells (2012), Am. J. Physiol. Cell Physiol., 302, C1371-C1381.
[Khasnis 2014] Khasnis, M.; Nakatomi, A.; Gumpper, K.; Eto, M. Reconstituted human myosin light chain phosphatase reveals distinct roles of two inhibitory phosphorylation sites of the regulatory subunit, MYPT1 (2014), Biochemistry, 53, 2701-2709.
[Majumder 2012] Majumder, P.; Aranjuez, G.; Amick, J.; McDonald, J.A. Par-1 controls myosin-II activity through myosin phosphatase to regulate border cell migration (2012), Curr. Biol., 22, 363-372.
[Qiao 2014] Qiao, Y.N.; He, W.Q.; Chen, C.P.; Zhang, C.H.; Zhao, W.; Wang, P.; Zhang, L.; Wu, Y.Z.; Yang, X.; Peng, Y.J.; Gao, J.M.; Kamm, K.E.; Stull, J.T.; Zhu, M.S. Myosin phosphatase target subunit 1 (MYPT1) regulates the contraction and relaxation of vascular smooth muscle and maintains blood pressure (2014), J. Biol. Chem., 289, 22512-22523.
[Iwasaki 2013] Iwasaki, T.; Katayama, T.; Kohama, K.; Endo, Y.; Sawasaki, T. Myosin phosphatase is inactivated by caspase-3 cleavage and phosphorylation of myosin phosphatase targeting subunit 1 during apoptosis (2013), Mol. Biol. Cell, 24, 748-756.
[Sutherland 2016] Sutherland, C.; MacDonald, J.A.; Walsh, M.P. Analysis of phosphorylation of the myosin-targeting subunit of myosin light chain phosphatase by Phos-tag SDS-PAGE (2016), Am. J. Physiol. Cell Physiol., 310, C681-C691 .
[Horvath 2018] Horvath, D.; Sipos, A.; Major, E.; Konya, Z.; Batori, R.; Dedinszki, D.; Szoell Si, A.; Tamas, I.; Ivan, J.; Kiss, A.; Erd di, F.; Lontay, B. Myosin phosphatase accelerates cutaneous wound healing by regulating migration and differentiation of epidermal keratinocytes via Akt signaling pathway in human and murine skin (2018), Biochim. Biophys. Acta, 1864, 3268-3280 .
[Chen 2015] Chen, C.; Chen, X.; Qiao, Y.; Wang, P.; He, W.; Zhang, C.; Zhao, W.; Gao, Y.; Chen, C.; Tao, T.; Sun, J.; Wang, Y.; Gao, N.; Kamm, K.; Stull, J.; Zhu, M. In vivo roles for myosin phosphatase targeting subunit-1 phosphorylation sites T694 and T852 in bladder smooth muscle contraction (2015), J. Physiol., 593, 681-700 .
[Bremer 2016] Bremer, J.; Granato, M. Myosin phosphatase fine-tunes zebrafish motoneuron position during axonogenesis (2016), PLoS Genet., 12, e1006440 .
[Lee 2015] Lee, E.; Stafford, W.3. Interaction of myosin phosphatase target subunit (MYPT1) with myosin phosphatase-RhoA interacting protein (MRIP) a role of glutamic acids in the interaction (2015), PLoS One, 10, e0139875 .
[Lartey 2016] Lartey, J.; Taggart, J.; Robson, S.; Taggart, M. Altered expression of human smooth muscle myosin phosphatase targeting (MYPT) isovariants with pregnancy and labor (2016), PLoS ONE, 11, e0164352 .